Caption: Nine miRNAs involving in PI3K/AKT/GSK3β Signaling Pathway
Paper: Association of MiRNA Polymorphisms Involved in the PI3K/ATK/GSK3β Pathway with T2DM in a Chinese Population. Xing Zhou, et al. Pharmgenomics Pers Med. 2025;18(NA). PMC11835773, F1
Pathway figure: Association of MiRNA Polymorphisms Involved in the PI3K/ATK/GSK3B Pathway with T2DM in a Chinese Population
